Regulation of axon extension enabled by ap4b1 Drer
Organism: Danio rerio
Type: Gene Ontology causal activity model

Activities:
1. activity of ap4b1 [PMID 40267240]
   is causally upstream of or within regulation of axon extension [PMID 40267240]
2. activity of ap4b1 [PMID 40267240]
   is causally upstream of or within habituation [PMID 40267240]
3. activity of ap4b1 [PMID 40267240]
   is causally upstream of or within swimming behavior [PMID 40267240]

Gene products: ap4b1